Activation of the NLRP3 inflammasome by MAPK8/JNK1 and BRCC3 (Human)
Organism: Homo sapiens
Type: Gene Ontology causal activity model
Gene products: BRCC3, MAPK8, NLRP3, PYCARD

Activities in causal order:
1. protein serine/threonine kinase activity, enabled by MAPK8 [PMID 28943315]
   input: NLRP3 [PMID 28943315]
   part of: positive regulation of NLRP3 inflammasome complex assembly [PMID 28943315]
   directly positively regulates (+) step 2 (BRCC3 K63-linked deubiquitinase activity) [PMID 28943315]
2. K63-linked deubiquitinase activity, enabled by BRCC3 [PMID 28943315]
   input: NLRP3 [PMID 28943315]
   part of: positive regulation of NLRP3 inflammasome complex assembly [PMID 28943315]
   directly positively regulates (+) step 3 (NLRP3 signaling adaptor activity) [PMID 28943315]
3. signaling adaptor activity, enabled by NLRP3 [PMID 35114687, PMID 35254907]
   input: NLRP3 [PMID 35114687, PMID 35254907]
   occurs in: microtubule organizing center [PMID 28656979]
   part of: NLRP3 inflammasome complex assembly [PMID 35114687, PMID 35254907]
   directly positively regulates (+) step 4 (NLRP3 phosphatidylinositol-4-phosphate binding)
4. phosphatidylinositol-4-phosphate binding, enabled by NLRP3 [PMID 30487600]
   occurs in: membrane [PMID 30487600]
   part of: NLRP3 inflammasome complex assembly [PMID 30487600]
   directly positively regulates (+) step 5 (NLRP3 signaling adaptor activity)
5. signaling adaptor activity, enabled by NLRP3 [PMID 35114687, PMID 35254907]
   input: PYCARD [PMID 21880711, PMID 27432880]
   occurs in: membrane [PMID 30487600]
   part of: NLRP3 inflammasome complex assembly [PMID 35114687, PMID 35254907]